Organism: Homo sapiens
Source: miRTarBase
Content: experimentally tested microRNA to target interactions; genes are those of the organism named

Repressed targets with strong evidence (1):
- STAT3 (signal transducer and activator of transcription 3): Microarray, qRT-PCR, Western blot; PMID 23841503

Weak evidence from HITS-CLIP, PMID 19536157 (10):
ACOX1, FAHD1, HAUS2, NAT14, PAOX, PPP1R12C, RBM41, TBL3, ZBED1, ZNF454

Weak evidence from HITS-CLIP, PMID 22927820 (1):
ENTPD4

Weak evidence from HITS-CLIP, PMID 23313552 (53):
ABHD18, ASB16, ATP1B3, BHMT2, CAPZA2, CEP104, COX19, CRISPLD2, DCTN5, DNAJB13, DNAJB4, DNAL1, ESR2, GEMIN8, GNB5, GPR137B, HAS2, HOOK3, IRAK4, KIAA0930, KLHL27, LRIF1, LY6G5B, MBD1, METTL21A,
METTL8, MICA, MRI1, MRPL37, MSH3, MYO1F, MYPN, OCIAD1, PRIM1, PTGIS, RFK, SANBR, SLC25A33, SLC35F5, SPEM1, SYNPO2L, TECPR2, TENT4B, THEM4, TIMM10, TLR7, VPS53, XTBD1, ZBTB25, ZMAT3,
ZNF347, ZNF665, ZNF682

Weak evidence from HITS-CLIP, PMID 23824327 (53):
NPHP1, CYP20A1, WDR12, SHB, SPIB, AOPEP, LIPG, GBX2, METTL14, GTF2H2C, MTRNR2L5, LACTB, ISG20L2, MFSD2A, WDR53, POLR3A, ATCAY, TMOD3, SLC1A5, PPP1R3B, MMAB, PALD1, GBP4, GDPD1, ABHD15,
ZNF430, GCNT1, IRF1, BORCS5, TCN2, C1orf87, STOML1, CYTIP, ZNF699, NWD1, CACNG8, SMURF2, ZBTB43, SRCAP, MAPK14, GNE, RPL24, RAB11FIP1, MEAF6, CD96, SPCS1, CHCHD5, RRP36, MELK, COA8,
GTPBP10, DCUN1D2, HS3ST1

Weak evidence from HITS-CLIP, PMID 27418678 (5):
- DCPH1 (damage control phosphatase 1)
- DFFA (DNA fragmentation factor subunit alpha)
- LRRC58 (leucine rich repeat containing 58)
- SP2 (Sp2 transcription factor)
- ZNF584 (zinc finger protein 584)

Weak evidence from PAR-CLIP, PMID 20371350 (2):
SHMT1, SLC27A1

Weak evidence from PAR-CLIP, PMID 21572407 (4):
FUT9, GON7, PLEKHA3, SETD5

Weak evidence from PAR-CLIP, PMID 22012620 (1):
TXK

Weak evidence from PAR-CLIP, PMID 23446348 (12):
- LRRC27 (leucine rich repeat containing 27)
- RBM4B (RNA binding motif protein 4B)
- MLH1 (mutL homolog 1)
- C1orf35 (chromosome 1 open reading frame 35)
- KCTD21 (potassium channel tetramerization domain containing 21)
- FBXO6 (F-box protein 6)
- QSOX1 (quiescin sulfhydryl oxidase 1)
- VAV3 (vav guanine nucleotide exchange factor 3)
- F8A2 (coagulation factor VIII associated 2)
- F8A3 (coagulation factor VIII associated 3)
- FOS (Fos proto-oncogene, AP-1 transcription factor subunit)
- SERTAD3 (SERTA domain containing 3)

Weak evidence from PAR-CLIP, PMID 23592263 (4):
- CASP16P (caspase 16, pseudogene)
- TCF21 (transcription factor 21)
- TDRKH (tudor and KH domain containing)
- ZNF610 (zinc finger protein 610)

Weak evidence from PAR-CLIP, PMID 24398324 (1):
- CCND1 (cyclin D1)

Weak evidence from PAR-CLIP, PMID 26701625 (3):
- PKD1 (polycystin 1, transient receptor potential channel interacting)
- RAB3IP (RAB3A interacting protein)
- SURF4 (surfeit 4)

Weak evidence from PAR-CLIP, PMID 27292025 (6):
FAM27E2, METTL22, DUSP8, ALDOA, ZNF101, TOR4A

microRNA: hsa-miR-1234-3p
